Organism: Escherichia coli O9:H4 (strain HS)

Member: Thymidylate synthase, gene thyA (EcHS_A2973), UniProt A8A3W0, EC 2.1.1.45
  dUMP + (6R)-5,10-methylene-5,6,7,8-tetrahydrofolate = 7,8-dihydrofolate + dTMP [RHEA:12104]
  Location: Cytoplasm
  Evidence for the pathway: by sequence model

Pathway: dTTP biosynthesis (pyrimidine metabolism) in Escherichia coli O9:H4 (strain HS).
